Urea cycle in Bos taurus (Bovine)

Class: Nitrogen metabolism

Sub-pathway: L-citrulline from L-ornithine and carbamoyl phosphate
Step 1 of 1: Ornithine transcarbamylase, mitochondrial, gene OTC, UniProt Q9N1U7, EC 2.1.3.3
  L-citrulline + phosphate + H(+) => carbamoyl phosphate + L-ornithine [RHEA:19513]
  Regulation: Negatively regulated by lysine acetylation.
  Location: Mitochondrion matrix
  Function: Catalyzes the second step of the urea cycle, the condensation of carbamoyl phosphate with L-ornithine to form L-citrulline. The urea cycle ensures the detoxification of ammonia by converting it to urea for excretion.
  Evidence for the pathway: by similarity

Sub-pathway: (N(omega)-L-arginino)succinate from L-aspartate and L-citrulline
Step 1 of 1: Argininosuccinate synthase, gene ASS1, UniProt P14568, EC 6.3.4.5
  L-citrulline + L-aspartate + ATP = 2-(N(omega)-L-arginino)succinate + AMP + diphosphate + H(+) [RHEA:10932]
  Location: Cytoplasm, cytosol
  Evidence for the pathway: by similarity

Sub-pathway: L-arginine and fumarate from (N(omega)-L-arginino)succinate
Step 1 of 1: Argininosuccinate lyase, gene ASL, UniProt Q3SZJ0, EC 4.3.2.1
  2-(N(omega)-L-arginino)succinate <=> fumarate + L-arginine [RHEA:24020]
  Regulation: Enzyme activity is regulated by acetylation.
  Evidence for the pathway: by similarity

Sub-pathway: L-ornithine and urea from L-arginine
Step 1 of 1: Arginase-1, gene ARG1, UniProt Q2KJ64, EC 3.5.3.1
  L-arginine + H2O = urea + L-ornithine [RHEA:20569]
  Cofactors: Mn(2+)
  Location: Cytoplasm, cytosol. Cytoplasmic granule
  Function: Catalyzes the final step of the urea cycle by hydrolyzing L-arginine into urea, a nitrogenous waste product, and L-ornithine, a precursor to proline and polyamines; the urea cycle occurs primarily in the liver and, to a lesser extent, in the kidneys.
  Function: Functions in L-arginine homeostasis in nonhepatic tissues characterized by the competition between nitric oxide synthase (NOS) and arginase for the available intracellular substrate arginine. Arginine metabolism is a critical regulator of innate and adaptive immune responses. Involved in an antimicrobial effector pathway in polymorphonuclear granulocytes (PMN). Upon PMN cell death, is liberated from the phagolysosome and depletes arginine in the microenvironment leading to suppressed T cell and natural killer (NK) cell proliferation and cytokine secretion (By similarity). In group 2 innate lymphoid cells (ILC2s) promotes acute type 2 inflammation in the lung and is involved in optimal ILC2 proliferation but not survival (By similarity).
  Evidence for the pathway: by similarity
Step 1 of 1: Arginase-2, mitochondrial, gene ARG2, UniProt Q58DL1, EC 3.5.3.1
  L-arginine + H2O = urea + L-ornithine [RHEA:20569]
  Cofactors: Mn(2+)
  Location: Mitochondrion
  Function: May play a role in the regulation of extra-urea cycle arginine metabolism and also in down-regulation of nitric oxide synthesis. Extrahepatic arginase functions to regulate L-arginine bioavailability to nitric oxid synthase (NOS). Arginine metabolism is a critical regulator of innate and adaptive immune responses. Seems to be involved in negative regulation of the survival capacity of activated T cells. May suppress inflammation-related signaling in asthmatic airway epithelium. May play a role in promoting prenatal immune suppression. Regulates RPS6KB1 signaling, which promotes endothelial cell senescence and inflammation and implicates NOS3/eNOS dysfunction. Can inhibit endothelial autophagy independently of its enzymatic activity implicating mTORC2 signaling. Involved in vascular smooth muscle cell senescence and apoptosis independently of its enzymatic activity.
  Evidence for the pathway: by similarity
